Enzyme: 5-(hydroxymethyl)furfural oxidase
EC 1.1.3.47
Class: Oxidoreductases > Acting on the CH-OH group of donors > With oxygen as acceptor
Systematic name: 5-(hydroxymethyl)furfural:oxygen oxidoreductase

## Reaction
5-(hydroxymethyl)furfural + 3 O2 + 2 H2O = furan-2,5-dicarboxylate + 3 H2O2 (overall reaction)
(1a) 5-(hydroxymethyl)furfural + O2 = furan-2,5-dicarbaldehyde + H2O2
(1b) furan-2,5-dicarbaldehyde + H2O = 5-(dihydroxymethyl)furan-2-carbaldehyde (spontaneous)
(1c) 5-(dihydroxymethyl)furan-2-carbaldehyde + O2 = 5-formylfuran-2-carboxylate + H2O2
(1d) 5-formylfuran-2-carboxylate + H2O = 5-(dihydroxymethyl)furan-2-carboxylate (spontaneous)
(1e) 5-(dihydroxymethyl)furan-2-carboxylate + O2 = furan-2,5-dicarboxylate + H2O2

## Reactions in KEGG
5-Hydroxymethyl-2-furaldehyde + 3 Oxygen + 2 H2O <=> 2,5-Furandicarboxylate + 3 Hydrogen peroxide (R10858)
5-Hydroxymethyl-2-furaldehyde + Oxygen <=> Furan-2,5-dicarbaldehyde + Hydrogen peroxide (R10853)
Furan-2,5-dicarbaldehyde + H2O <=> 5-(Dihydroxymethyl)furan-2-carbaldehyde (R10854)
5-(Dihydroxymethyl)furan-2-carbaldehyde + Oxygen <=> 5-Formyl-2-furoate + Hydrogen peroxide (R10855)
5-Formyl-2-furoate + H2O <=> 5-(Dihydroxymethyl)furan-2-carboxylate (R10856)
5-(Dihydroxymethyl)furan-2-carboxylate + Oxygen <=> 2,5-Furandicarboxylate + Hydrogen peroxide (R10857)

## Substrates
5-hydroxymethylfurfural; O2; H2O; furan-2,5-dicarbaldehyde; 5-(dihydroxymethyl)furan-2-carbaldehyde; 5-formylfuran-2-carboxylate; 5-(dihydroxymethyl)furan-2-carboxylate

## Products
furan-2,5-dicarboxylate; H2O2; furan-2,5-dicarbaldehyde; 5-(dihydroxymethyl)furan-2-carbaldehyde; 5-formylfuran-2-carboxylate; 5-(dihydroxymethyl)furan-2-carboxylate

## Pathways
Furfural degradation (map00365)
Microbial metabolism in diverse environments (map01120)

## Comment
The enzyme, characterized from the bacterium Methylovorus sp. strain MP688, is involved in the degradation and detoxification of 5-(hydroxymethyl)furfural. The enzyme acts only on alcohol groups and requires the spontaneous hydration of aldehyde groups for their oxidation [3]. The enzyme has a broad substrate range that overlaps with EC 1.1.3.7, aryl-alcohol oxidase.

## Orthologs
5-(hydroxymethyl)furfural/furfural oxidase (hmfH, K16873)

## History
EC 1.1.3.47 created 2014

## References
Koopman F et al. Identification and characterization of the furfural and 5-(hydroxymethyl)furfural degradation pathways of Cupriavidus basilensis HMF14. Proc Natl Acad Sci U S A 107:4919-24 (2010) PMID:20194784
Dijkman WP and Fraaije MW. Discovery and characterization of a 5-hydroxymethylfurfural oxidase from Methylovorus sp. strain MP688. Appl Environ Microbiol 80:1082-90 (2014) PMID:24271187
Dijkman WP et al. Enzyme-catalyzed oxidation of 5-hydroxymethylfurfural to furan-2,5-dicarboxylic acid. Angew Chem Int Ed Engl 53:6515-8 (2014) PMID:24802551
